Nphs2 (MGI:MGI:2157018)
Organism: Mus musculus
Type: Gene Ontology causal activity model

Annotated activities:
- Nphs2 has protein binding; input Nphs1 [physical interaction: PMID 11733557]
- Nphs2 has protein binding; input Trpc6 [physical interaction: PMID 15924139]
- Nphs2 has protein binding; input Cd2ap [physical interaction: PMID 11733557]
Other statements:
- Nphs2 (located in plasma membrane (part of podocyte)) [direct assay: PMID 15924139]
- Nphs2 (located in plasma membrane) [direct assay: PMID 11733557]